# SEC16B
Type: protein
Organism: Homo sapiens
Identifier: Q96JE7
Protein name: Protein transport protein Sec16B

Curated causal relations that act on it:
TFG (Protein TFG) up-regulates SEC16B by binding.
  Evidence (PMID 21478858; Homo sapiens): We identify tfg-1, a new conserved regulator of protein secretion that interacts directly with sec-16 and controls the export of cargoes from the endoplasmic reticulum in caenorhabditis elegans. Hydrodynamic studies indicate that tfg-1 forms hexamers that facilitate the co-assembly of sec-16 with copii subunits.